Text mining of the figure suggests these Homo sapiens genes: APP, JUN, OMP

Caption: Metabolic pathway map of purine metabolism
Paper: Study on the Regulation Mechanism of Quality Deterioration Due to Chilling Stress and Dry Exposure during Anhydrous Storage and Transportation of Yesso Scallop Patinopecten yessoensis. Peihong Jiang, et al. Foods. 2023 Aug;12(15). PMC10418722, F12
Pathway figure: Study on the Regulation Mechanism of Quality Deterioration Due to Chilling Stress and Dry Exposure during Anhydrous Storage and Transportation of Yesso Scallop Patinopecten yessoensis
